Ddx41 (MGI:MGI:1920185)
GO-CAM causal activity model. Organism: Mus musculus.

Annotated activities:
- Ddx41 has DNA binding [PMID 21892174]
- Ddx41 acts causally upstream of or within cellular response to interferon-beta [PMID 21892174]
- Ddx41 acts causally upstream of or within positive regulation of transcription by RNA polymerase II (input Ifnb1) [PMID 21892174]
- Ddx41 acts causally upstream of or within defense response to virus [PMID 21892174]
- Ddx41 has protein binding; input Sting1 [PMID 21892174]
Other statements:
- Ddx41 (located in endoplasmic reticulum) [PMID 21892174]
- Ddx41 (located in nucleus) [PMID 21892174]